Fatty acid biosynthesis in Nautilia profundicola (strain ATCC BAA-1463 / DSM 18972 / AmH)

Class: Lipid metabolism

Member: Acyl carrier protein, gene acpP (NAMH_0293), UniProt B9L7V8
  Location: Cytoplasm
  Function: Carrier of the growing fatty acid chain in fatty acid biosynthesis.
  Evidence for the pathway: by sequence model
